MNXR189807: 1-phosphatidyl-1D-myo-inositol-4,5-bisphosphate 4-phosphohydrolase

Reaction: 1-Phosphatidyl-D-myo-inositol 4,5-bisphosphate (MNXM1106037) + H2O (WATER) = 1-Phosphatidyl-1D-myo-inositol 5-phosphate (MNXM1370917) + 2 H(+) (MNXM1) + phosphate (MNXM9)
Mass and charge balanced.
Compounds:
- 1-Phosphatidyl-D-myo-inositol 4,5-bisphosphate (MNXM1106037; keggC:C04637), C11H19O19P3*2, charge 0, SMILES [*]C(=O)OC[C@H](COP(=O)(O)O[C@@H]1[C@H](O)[C@H](O)[C@@H](OP(=O)(O)O)[C@H](OP(=O)(O)O)[C@H]1O)OC([*])=O
- H2O (WATER; mnx:WATER), H2O, charge 0, SMILES [H]O[H]
- 1-Phosphatidyl-1D-myo-inositol 5-phosphate (MNXM1370917; keggC:C11557), C11H18O16P2*2, charge 0, SMILES [*]C(=O)OC[C@H](COP(=O)(O)O[C@H]1[C@H](O)[C@@H](OP(=O)(O)O)[C@H](O)[C@@H](O)[C@H]1O)OC([*])=O
- H(+) (MNXM1; mnx:PROTON), H, charge 1, SMILES [H+]
- phosphate (MNXM9; chebi:43474), HO4P, charge -2, SMILES [H]OP(=O)([O-])[O-]
EC numbers: 3.1.3.78 (phosphatidylinositol-4,5-bisphosphate 4-phosphatase)

The same reaction in each source database:
- KEGG R08981 (1-phosphatidyl-1D-myo-inositol-4,5-bisphosphate 4-phosphohydrolase): 1-Phosphatidyl-D-myo-inositol 4,5-bisphosphate + H2O <=> 1-Phosphatidyl-1D-myo-inositol 5-phosphate + Orthophosphate
